SRm160/300 complex
Homo sapiens, CORUM

Exonic splicing enhancer (ESE) sequences are important for the recognition of splice sites in pre-mRNA. These sequences are bound by specific serine-arginine (SR) repeat proteins that promote the assembly of splicing complexes at adjacent splice sites. In a study, it was shown that SRm160/300 is required for a purine-rich ESE to promote the splicing of a pre-mRNA derived from the Drosophila doublesex gene. Results suggest a model for ESE function in which the SRm160/300 splicing coactivator promotes critical interactions between ESE-bound "activators" and the snRNP machinery of the spliceosome.

Functions: RNA binding; nucleus; RNA splicing
Purification: coimmunoprecipitation
Reference: PMID 10339552

Subunits (5):
- SNRNP70 (small nuclear ribonucleoprotein U1 subunit 70): U1 small nuclear ribonucleoprotein 70 kDa
- SNRPA1 (small nuclear ribonucleoprotein polypeptide A'): U2 small nuclear ribonucleoprotein A'
- SRRM1 (serine and arginine repetitive matrix 1): Serine/arginine repetitive matrix protein 1
- SRRM2 (serine/arginine repetitive matrix 2): Serine/arginine repetitive matrix protein 2
- TRA2B (transformer 2 beta homolog): Transformer-2 protein homolog beta
